Possible Homo sapiens genes, matched automatically to the figure's text: STAT3, MMP2, MMP9

Caption: QSYQ can reduce Left Ventricular Remodeling by Attenuating Inflammation and NADPH oxidase. It down-regulated the TNFα- NF-B and IL-6- STAT3 respectively to reduce the inflammation in heart failure. Futhermore, it also can supress the NADPH oxidase mediated oxidative stress injury to myocardial tissue. Finally, QSYQ can reduce the MMPs and collegen I and III in different degree and finally provide beneficial effects for clinical heart failure.
Paper: Qishenyiqi Protects Ligation-Induced Left Ventricular Remodeling by Attenuating Inflammation and Fibrosis via STAT3 and NF-κB Signaling Pathway. Chun Li, et al. PLoS One. 2014;9(8):e104255. PMC4133204, Figure 10
Pathway figure: Qishenyiqi Protects Ligation-Induced Left Ventricular Remodeling by Attenuating Inflammation and Fibrosis via STAT3 and NFKB Signaling Pathway
